Poldip2 (MGI:MGI:1915061)
Organism: Mus musculus
Type: Gene Ontology causal activity model

Annotated activities:
- Poldip2 acts causally upstream of or within negative regulation of macroautophagy [PMID 24797518]
- Poldip2 acts causally upstream of or within mitochondrion organization [PMID 16860483]
- Poldip2 acts causally upstream of or within positive regulation of mitotic cell cycle [PMID 24797518]
- Poldip2 has protein-macromolecule adaptor activity [PMID 12522211]
Other statements:
- Poldip2 (located in mitochondrion (part of brain)) [PMID 14651853]
- Poldip2 (located in mitochondrion (part of heart)) [PMID 14651853]
- Poldip2 (located in mitochondrion (part of liver)) [PMID 14651853]
- Poldip2 (located in mitochondrion (part of metanephros)) [PMID 14651853]
- Poldip2 (located in mitochondrion) [PMID 16860483]